MNXR131630: reaction in the MetaNetX namespace

Reaction: 4-hydroxybenzoate (MNXM164) + H(+) (MNXM1) + O2 (MNXM735438) + NADPH (MNXM738702) = NADP(+) (MNXM5) + 2,5-dihydroxybenzoate (MNXM850) + H2O (WATER)
Mass and charge balanced.
Compounds:
- 4-hydroxybenzoate (MNXM164; chebi:17879), C7H5O3, charge -1, SMILES O=C([O-])C1=CC=C(O)C=C1
- H(+) (MNXM1; mnx:PROTON), H, charge 1, SMILES [H+]
- O2 (MNXM735438; chebi:15379), O2, charge 0, SMILES O=O
- NADPH (MNXM738702; chebi:57783), C21H26N7O17P3, charge -4, SMILES NC(=O)C1=CN([C@@H]2O[C@H](COP(=O)([O-])OP(=O)([O-])OC[C@H]3O[C@@H](N4C=NC5=C4N=CN=C5N)[C@H](OP(=O)([O-])[O-])[C@@H]3O)[C@@H](O)[C@H]2O)C=CC1
- NADP(+) (MNXM5; chebi:58349), C21H25N7O17P3, charge -3, SMILES NC(=O)C1=CC=C[N+]([C@@H]2O[C@H](COP(=O)([O-])OP(=O)([O-])OC[C@H]3O[C@@H](N4C=NC5=C4N=CN=C5N)[C@H](OP(=O)([O-])[O-])[C@@H]3O)[C@@H](O)[C@H]2O)=C1
- 2,5-dihydroxybenzoate (MNXM850; chebi:58044), C7H5O4, charge -1, SMILES O=C([O-])C1=C(O)C=CC(O)=C1
- H2O (WATER; mnx:WATER), H2O, charge 0, SMILES [H]O[H]
EC numbers: 1.14.13

The same reaction in each source database:
- SABIO-RK 12956: H+ + NADPH + O2 + 4-Hydroxybenzoate = H2O + NADP+ + 2,5-Dihydroxybenzoate
